ncapg (ZFIN:ZDB-GENE-041111-282)
Organism: Danio rerio
Type: Gene Ontology causal activity model

Annotated activities:
- ncapg acts causally upstream of or within mitotic sister chromatid segregation [PMID 19586528]
Other statements:
- ncapg (located in condensed chromosome) [PMID 19586528]
- ncapg (located in cytoplasm) [PMID 19586528]
- ncapg (part of condensin complex) [PMID 19586528]